Pathway: lactose degradation
Organism: Staphylococcus aureus (strain Newman)

Class: Carbohydrate metabolism

Sub-pathway: D-galactose 6-phosphate and beta-D-glucose from lactose 6-phosphate
Step 1 of 1: 6-phospho-beta-galactosidase, gene lacG (NWMN_2093), UniProt A6QJ33, EC 3.2.1.85
  a 6-phospho-beta-D-galactoside + H2O = D-galactose 6-phosphate + an alcohol [RHEA:24568]
  Evidence for the pathway: by sequence model
